Pathway: lipoprotein biosynthesis (diacylglyceryl transfer)
Organism: Streptococcus pyogenes serotype M28 (strain MGAS6180)

Class: Protein modification

Member: Phosphatidylglycerol--prolipoprotein diacylglyceryl transferase, gene lgt (M28_Spy0466), UniProt Q48UM6, EC 2.5.1.145
  L-cysteinyl-[prolipoprotein] + a 1,2-diacyl-sn-glycero-3-phospho-(1'-sn-glycerol) = an S-1,2-diacyl-sn-glyceryl-L-cysteinyl-[prolipoprotein] + sn-glycerol 1-phosphate + H(+) [RHEA:56712]
  Location: Cell membrane; Multi-pass membrane protein
  Function: Catalyzes the transfer of the diacylglyceryl group from phosphatidylglycerol to the sulfhydryl group of the N-terminal cysteine of a prolipoprotein, the first step in the formation of mature lipoproteins.
  Evidence for the pathway: by sequence model
